Target: PLEKHA5
Organism: Homo sapiens
Identifier: Q9HAU0
Protein name: Pleckstrin homology domain-containing family A member 5

Regulation collected from pathway and interaction resources:
1. AR (Androgen receptor) regulates transcription of PLEKHA5 [HTRIdb; PMID 20610535]
2. E2F4 (Transcription factor E2F4) regulates transcription of PLEKHA5 [HTRIdb; PMID 17531812]
3. Binding partners, no direction known: ARHGEF9 [SPIKE; PMID 20936779]; ATN1 [Lit-BM-17, SPIKE; PMID 16713569, 17145710]; ATXN1 [Lit-BM-17, SPIKE; PMID 16713569, 17145710]; BLOC1S6 [SPIKE; PMID 20936779]; CCDC186 [SPIKE; PMID 20936779]; CCDC88B [SPIKE; PMID 20936779]; CCDC92 [SPIKE; PMID 20936779]; CEP250 [SPIKE; PMID 20936779]; CEP350 [SPIKE; PMID 20936779]; DES [SPIKE; PMID 20936779]; EVPL [SPIKE; PMID 20936779]; EXTL3 [SPIKE; PMID 20936779]; KANSL1 [SPIKE; PMID 20936779]; KIF3A [SPIKE; PMID 20936779]; KRT19 [SPIKE; PMID 20936779]; KRT20 [SPIKE; PMID 20936779]; KTN1 [SPIKE; PMID 20936779]; LAMB2 [SPIKE; PMID 20936779]; MAX [SPIKE; PMID 20936779]; PDZD11 [HuRI, IntAct; PMID 25416956, 32296183]; PLEC [SPIKE; PMID 20936779]; PLEKHA6 [SPIKE; PMID 20936779]; PPP1R13B [SPIKE; PMID 20936779]; PROM1 [SPIKE; PMID 20936779]; RBFOX1 [Lit-BM-17, SPIKE; PMID 16713569]; SH3BP5L [SPIKE; PMID 20936779]; SPTAN1 [SPIKE; PMID 20936779]; SPTBN1 [SPIKE; PMID 20936779]; YWHAG [HINT, HPRD; PMID 33961781, 35271311, 36931259, 15324660]

Intercellular roles and location: intracellular
NetPath pathways: Epidermal growth factor receptor (EGFR)